Disease: BCC
Species: Homo sapiens
Database: PhosphoSitePlus disease-associated sites

Proteins with increased modification (1):
- NFATC4 (nuclear factor of activated T cells 4): S259-p increased; PMID 27893713
